LEA1 (SGD:S000006134)
Organism: Saccharomyces cerevisiae S288C
Type: Gene Ontology causal activity model

Annotated activities:
- LEA1 has no recorded molecular function [no data found: GO_REF:0000015]
- LEA1 acts in mRNA splicing, via spliceosome [mutant phenotype: PMID 9799242]
Other statements:
- LEA1 (located in cytoplasm) [high throughput direct assay: PMID 11914276]
- LEA1 (part of U2 snRNP) [direct assay: PMID 9799242]
- LEA1 (part of U2-type prespliceosome) [direct assay: PMID 16618970]